A KEGG ortholog group

Functional classification
KEGG Orthology (KO) > Brite Hierarchies > Protein families: genetic information processing > Mitochondrial biogenesis
Mitochondrial biogenesis > Mitochondrial protein import machinery > Inner mambrane > Other inner membrane factors

This ortholog is methyltransferase OMS1, mitochondrial.
KEGG ortholog K17803
Symbol: OMS1
EC: 2.1.1.-

Genes in model organisms
Saccharomyces cerevisiae (budding yeast): OMS1
Schizosaccharomyces pombe (fission yeast): oms1

Cross-references
COG: COG0500

References
Lemaire C et al. A yeast mitochondrial membrane methyltransferase-like protein can compensate for oxa1 mutations. J Biol Chem 279:47464-72 (2004) doi:10.1074/jbc.M404861200
